# TRY2 regulon

Organism: Candida albicans SC5314
Source: YEASTRACT+
Targets: 94 genes: 0 with DNA binding evidence, 94 with expression evidence, 0 with both
Sign: positive means that the factor raises the gene's expression

Microarray analysis - WT vs TF Deletion (indirect evidence; PMID 22359502). Strain DAY185. Condition: Grown from overnight YPD cultures and inoculated into 50 ml Spider medium at OD 0.2 for 8 hours at 37°C with 220-rpm agitation. Transcription factor gene deletion. Genes negatively regulated (28):
ALS4, AOX2, ARG81, ARO8, ZRT3, C5_00040C_A, C5_05210W_A, C6_04420W_A, CAT1, CBK1, CSH1, DCW1, DDR48, FDH1, GIN4, GSC1, HOG1, HSP70, PGA33, PGA7, PRA1, SNF5, SOD4, SSK2, TRR1,
TUP1, ZRT101, ZRT2

Microarray analysis - wt vs TF mutant (indirect evidence; PMID 22359502). Strain SC5314. Condition: Spider medium. Genes positively regulated (14):
FGR23, HWP2, IFF5, PBR1, PGA10, PGA12, PGA22, PGA25, PGA39, PGA42, PGA46, PGA49, PGA50, RBT1

Microarray analysis - wt vs TF mutant (indirect evidence; PMID 22359502). Strain SC5314. Condition: Spider medium. Genes negatively regulated (1):
PGA19

Microarray analysis - WT vs TF Deletion (indirect evidence; PMID 22359502). Strain DAY185. Condition: Grown from overnight YPD cultures and inoculated into 50 ml Spider medium at OD 0.2 for 8 hours at 37°C with 220-rpm agitation. Transcription factor gene deletion. Genes positively regulated (51):
ADH1, ADH5, AGP2, ALS3, C1_08350C_A, C1_11270W_A, C3_01540W_A, C4_01340W_A, C6_00080C_A, CHT2, CRH11, CR_08260C_A, ECE1, ECM33, ERG1, FGR41, GCA1, GLK1, GNP1, HGT6, HWP1, HYR1, IFD6, IFE2, IFF3,
KIP4, PFK1, PFK2, PGA16, PGA18, PGA23, PGA28, PGA31, PGA34, PGA37, PGA48, PGA58, PGA60, PGA61, PHR1, PIL1, RHR2, RNR22, SAP4, SAP5, SAP6, SMF3, SOD5, UCF1, UME6,
ZSF1

Systematic name: C1_05090W_A
Product: Try2p
